# 2-Hydroxy-6-oxo-6-(2-hydroxyphenoxy)-hexa-2,4-dienoate
KEGG compound C07734

Properties:
  Formula: C12H10O6
  Exact mass: 250.0477
  Mol weight: 250.20

Reactions:
  2-Hydroxy-6-oxo-6-(2-hydroxyphenoxy)-hexa-2,4-dienoate + H2O <=> 2-Hydroxymuconate + Catechol (R05361, EC 3.7.1.-)
  2,2',3-Trihydroxydiphenylether + Oxygen <=> 2-Hydroxy-6-oxo-6-(2-hydroxyphenoxy)-hexa-2,4-dienoate (R05413, EC 1.13.11.-)

Pathways:
  Dioxin degradation (map00621)
  Metabolic pathways (map01100)
  Microbial metabolism in diverse environments (map01120)
  Degradation of aromatic compounds (map01220)

Cross-references:
  PubChem: 9936
  ChEBI: 19327 28990
  J-GLOBAL: J2.765.266B
